MNXR199097: UDP-N-acetyl-D-galactosamine:lactosylceramide-sulfate N-acetyl-D-galactrosaminyltransferase

Reaction: UDP-N-acetyl-alpha-D-galactosamine + beta-D-3-sulfogalactosyl-(1->4)-beta-D-glucosyl-(1<->1')-N-acylsphing-4-enine = UDP + Gangliotriaosylceramide-II3 sulfate
Not balanced or not checked.
Compounds:
- UDP-N-acetyl-alpha-D-galactosamine (MNXM1100890; chebi:67138), C17H25N3O17P2, charge -2, SMILES CC(=O)N[C@H]1[C@@H](OP(=O)([O-])OP(=O)([O-])OC[C@H]2O[C@@H](N3C=CC(=O)NC3=O)[C@H](O)[C@@H]2O)O[C@H](CO)[C@H](O)[C@@H]1O
- beta-D-3-sulfogalactosyl-(1->4)-beta-D-glucosyl-(1<->1')-N-acylsphing-4-enine (MNXM738649; chebi:78426), C31H55NO16S*, charge -1, SMILES [*]C(=O)N[C@@H](CO[C@@H]1O[C@H](CO)[C@@H](O[C@@H]2O[C@H](CO)[C@H](O)[C@H](OS(=O)(=O)[O-])[C@H]2O)[C@H](O)[C@H]1O)[C@H](O)/C=C/CCCCCCCCCCCCC
- UDP (MNXM1102128; chebi:58223), C9H11N2O12P2, charge -3, SMILES O=C1C=CN([C@@H]2O[C@H](COP(=O)([O-])OP(=O)([O-])[O-])[C@@H](O)[C@H]2O)C(=O)N1
- Gangliotriaosylceramide-II3 sulfate (MNXM1562506; keggC:C22467), C39H69N2O21S*, charge 0, SMILES [*]C(=O)N[C@@H](CO[C@@H]1O[C@H](CO)[C@@H](O[C@@H]2O[C@H](CO)[C@H](O[C@@H]3O[C@H](CO)[C@H](O)[C@H](O)[C@H]3NC(C)=O)[C@H](OS(=O)(=O)O)[C@H]2O)[C@H](O)[C@H]1O)[C@H](O)/C=C/CCCCCCCCCCCCC
EC numbers: 2.4.1.92 ((N-acetylneuraminyl)-galactosylglucosylceramide N-acetylgalactosaminyltransferase)

The same reaction in each source database:
- KEGG R12962 (UDP-N-acetyl-D-galactosamine:lactosylceramide-sulfate N-acetyl-D-galactrosaminyltransferase): UDP-N-acetyl-D-galactosamine + Lactosylceramide sulfate <=> UDP + Gangliotriaosylceramide-II3 sulfate
